Transport: Outer Membrane in Synechococcus elongatus PCC 7942
Subsystem of iJB785, a genome-scale metabolic model of Synechococcus elongatus PCC 7942. It holds 30 reactions and 2 genes.

reaction | equation | compartment | EC | gene rule | PMID
Proton transport via diffusion (extracellular to periplasm) | H+ [extracellular space] <=> H+ [periplasm] | several | - | - | -
H2O transport via diffusion (extracellular to periplasm) | H2O [extracellular space] <=> H2O [periplasm] | several | - | - | -
Oxygen transport via diffusion (extracellular to periplasm) | O2 [extracellular space] <=> O2 [periplasm] | several | - | - | -
Magnesium (Mg+2) transport via diffusion (extracellular to periplasm) | Magnesium [extracellular space] <=> Magnesium [periplasm] | several | - | SYNPCC7942_RS07015 | -
CO2 transport via diffusion (extracellular to periplasm) | CO2 [extracellular space] <=> CO2 [periplasm] | several | - | - | -
Iron (III) transport via diffusion (extracellular to periplasm) | Iron (Fe3+) [extracellular space] <=> Iron (Fe3+) [periplasm] | several | - | - | -
Iron (II) transport via diffusion (extracellular to periplasm) | Fe2+ [extracellular space] <=> Fe2+ [periplasm] | several | - | - | -
Nickel transport via diffusion (extracellular to periplasm) | Nickel [extracellular space] <=> Nickel [periplasm] | several | - | - | -
Manganese (Mn+2) transport via diffusion (extracellular to periplasm) | Manganese [extracellular space] <=> Manganese [periplasm] | several | - | - | -
Cobalt (Co+2) transport via diffusion (extracellular to periplasm) | Co2+ [extracellular space] <=> Co2+ [periplasm] | several | - | - | -
Copper (Cu+2) transport via diffusion (extracellular to periplasm) | Copper [extracellular space] <=> Copper [periplasm] | several | - | - | -
Zinc (Zn+2) transport via diffusion (extracellular to periplasm) | Zinc [extracellular space] <=> Zinc [periplasm] | several | - | - | -
Spermidine transport via diffusion (extracellular to periplasm) | Spermidine [extracellular space] <=> Spermidine [periplasm] | several | - | - | -
L-leucine transport via diffusion (extracellular to periplasm) | L-Leucine [extracellular space] <=> L-Leucine [periplasm] | several | - | - | -
Bicarbonate transport via diffusion (extracellular to periplasm) | Bicarbonate [extracellular space] <=> Bicarbonate [periplasm] | several | - | - | -
L-glutamine transport via diffusion (extracellular to periplasm) | L-Glutamine [extracellular space] <=> L-Glutamine [periplasm] | several | - | - | -
Cyanate transport via diffusion (extracellular to periplasm) | Cyanate [extracellular space] <=> Cyanate [periplasm] | several | - | - | -
L-arginine transport via diffusion (extracellular to periplasm) | L-Arginine [extracellular space] <=> L-Arginine [periplasm] | several | - | - | -
Molybdate transport via diffusion (extracellular to periplasm) | Molybdate [extracellular space] <=> Molybdate [periplasm] | several | - | - | -
Ammonia transport via diffusion (extracellular to periplasm) | Ammonium [extracellular space] <=> Ammonium [periplasm] | several | - | - | -
Sulfate transport via diffusion (extracellular to periplasm) | Sulfate [extracellular space] <=> Sulfate [periplasm] | several | - | - | -
Putrescine transport via diffusion (extracellular to periplasm) | Putrescine [extracellular space] <=> Putrescine [periplasm] | several | - | - | -
Nitrate transport via diffusion (extracellular to periplasm) | Nitrate [extracellular space] <=> Nitrate [periplasm] | several | - | - | -
Sodium transport via diffusion (extracellular to periplasm) | Sodium [extracellular space] <=> Sodium [periplasm] | several | - | - | -
Calcium (Ca+2) transport via diffusion (extracellular to periplasm) | Calcium [extracellular space] <=> Calcium [periplasm] | several | 3.6.3.8 | - | -
Potassium transport via diffusion (extracellular to periplasm) | Potassium [extracellular space] <=> Potassium [periplasm] | several | - | - | -
Phosphate transport via diffusion (extracellular to periplasm) | Phosphate [extracellular space] <=> Phosphate [periplasm] | several | - | - | -
Nitrite transport via diffusion (extracellular to periplasm) | Nitrite [extracellular space] <=> Nitrite [periplasm] | several | - | - | -
Chloride (Cl-1) transport via diffusion (extracellular to periplasm) | Chloride [extracellular space] <=> Chloride [periplasm] | several | - | - | -
Potassium transport (thylakoid) | Potassium [cytosol] <=> Potassium [thylakoid] | several | - | SYNPCC7942_RS06320 | -